Asi ubiquitin ligase complex
Organism: Saccharomyces cerevisiae S288C
Complex Portal accession: CPX-3248
Also called: Asi1/Asi2/Asi3 complex

The Asi complex resides in the nuclear inner membrane and ubiquitinates proteins to target them for degradation, as part of the endoplasmic reticulum-associated degradation (ERAD) pathway. It targets two types of substrate: misfolded nuclear inner membrane proteins; and proteins that participate in sterol biosynthesis, including ERG11 (lanosterol 14-alpha-demethylase) and NSG1, a regulator of sterol biosynthesis. The Asi complex has an important role in regulation of the response to extracellular amino acids, by mediating degradation of the transcription factor Stp1.

Properties: Substrates are recognized by direct binding of Asi2 to their transmembrane domains for subsequent ubiquitination by Asi1/Asi3 and membrane extraction

Gene Ontology: Asi complex (GO:0097658); ubiquitin-protein transferase activity (GO:0004842); nuclear inner membrane (GO:0005637); ubiquitin-dependent protein catabolic process (GO:0006511); cellular response to amino acid stimulus (GO:0071230)

Components:
- ASI2 (Protein ASI2, UniProt P53895)
- ASI3 (Probable ERAD-associated E3 ubiquitin-protein ligase ASI1, UniProt P53983)
- ASI1 (ERAD-associated E3 ubiquitin-protein ligase ASI1, UniProt P54074)

Evidence: physical interaction evidence used in manual assertion (ECO:0000353); intact:EBI-10096457
References: PMID 25253722, PMID 25236469, PMID 31679820